Modification of the wobble position uridine (U34) in Lys, Glu, Gln, Leu and Arg tRNAs

Organism: Plasmodium falciparum 3D7
Source: Malaria Parasite Metabolic Pathways (MPMP)

Proteins in the map:
- Aminomethyltransferase (EC 2.1.2.10): PF3D7_1344000 (aminomethyltransferase, putative); PF3D7_1365500 (glycine cleavage system T protein, putative aminomethyltransferase, mitochondrial, putative); PF3D7_1452200 (aminomethyltransferase, putative)
- Glucose inhibited division protein A: PF3D7_1244000 (glucose inhibited division protein a homologue, putative)
- tRNA (5-methylaminomethyl-2-thiouridylate)-methyltransferase (EC 2.1.1.61): PF3D7_1019800 (tRNA methyltransferase, putative)

Category: Genetic Information Processing > Transcription - RNA modification and degradation
